Organism: Shewanella sp ANA-3
Source: RegPrecise 3
Regulator type: Transcription factor
Regulation mode: activator
Size: 1 genes in 1 operons
Method: comparative genomics reconstruction; positions are relative to the first gene's start codon

Regulated operons:
Operon czcD
  Site: ACTCTATAGTAACTATAGAGT at -57 (score 6.3)
  czcD (Shewana3_4157): Co/Zn/Cd efflux protein

Regulon: CadR-PbrR regulon
Biological process: Lead resistance; Cadmium resistance
Effector: Lead ion, (Pb2+); Cadmium, ion (Cd2+)
Regulator family: MerR
Regulator locus tag: Shewana3_4323, Shewana3_4158
Regulog: CadR-PbrR - Shewanellaceae
